KBTBD2 (Homo sapiens): relations recorded in Comparative Toxicogenomics Database
Gene-to-gene relations here were derived automatically, often by joining two papers through a shared chemical. They need not mean that one gene acts on the other.

KBTBD2 has its expression controlled by NOG [PMID 27188386].
KBTBD2 has its state changed by AQP7 [PMID 11972053, 32406909]; AQP9 [PMID 11972053, 19341753, 32406909]; AS3MT [PMID 28537708, 32406909]; CTSL [PMID 23968587, 32406909]; GSTO1 [PMID 16930657, 32406909]; PNP [PMID 12928150, 19248796, 32406909]; SLCO1B1 [PMID 16479312, 32406909].
KBTBD2 is affected by (-)-epigallocatechin 3-gallate [PMID 22079256]; Lactic Acid [PMID 30851411]; N(alpha)-methyl-L-tryptophan [PMID 31054353]; Resveratrol [PMID 23557933]; Vitamin E [PMID 19244175]; Zinc deficiency [PMID 18593933]; afimoxifene [PMID 16849584]; arsenite(3-) [PMID 32406909]; benzo[a]pyrene [PMID 27901495]; dorsomorphin [PMID 27188386]; doxorubicin [PMID 29803840]; geldanamycin [PMID 26705709]; leflunomide [PMID 28988120]; methylmercury chloride [PMID 28001369]; potassium chromate [PMID 22079256]; thimerosal [PMID 27188386]; trichostatin A [PMID 26272509, 27188386, 28542535]; urethane [PMID 28818685]; valproic acid [PMID 19101580, 23179753, 25979313, 26272509, 27188386, 29154799]; vorinostat [PMID 27188386]; zoledronic acid [PMID 20977926].
KBTBD2 is in a complex with G3BP1.